One subsystem of Plata2010_P_falciparum_iTH366 (BioModels MODEL1007060000), a genome-scale metabolic model of Plasmodium falciparum: 130 reactions and 30 genes (part 2 of 2).

reaction | equation | compartment | EC | gene rule | PMID
lysophospholipase | 1 Acyl sn glycero 3 phosphoethanolamine n C180 + H2O_H2O -> sn Glycero 3 phosphoethanolamine + H_H + octadecanoate n C180 | cytosol | 3.1.1.5 | (PF07_0005) or (PF07_0040) or (PF10_0379) or (PF14_0017) or (PF14_0737) or (PF14_0738) | -
lysophospholipase | 1 Acyl sn glycero 3 phosphoethanolamine n C181 + H2O_H2O -> sn Glycero 3 phosphoethanolamine + H_H + octadecenoate n C181 | cytosol | 3.1.1.5 | (PF07_0005) or (PF07_0040) or (PF10_0379) or (PF14_0017) or (PF14_0737) or (PF14_0738) | -
lysophospholipase | 1 Acyl sn glycero 3 phosphoglycerol n C120 + H2O_H2O -> Dodecanoate n C120 + Glycerophosphoglycerol_C6H14O8P + H_H | cytosol | 3.1.1.5 | (PF07_0005) or (PF07_0040) or (PF10_0379) or (PF14_0017) or (PF14_0737) or (PF14_0738) | -
lysophospholipase | 1 Acyl sn glycero 3 phosphoglycerol n C140 + H2O_H2O -> Glycerophosphoglycerol_C6H14O8P + H_H + tetradecanoate n C140 | cytosol | 3.1.1.5 | (PF07_0005) or (PF07_0040) or (PF10_0379) or (PF14_0017) or (PF14_0737) or (PF14_0738) | -
lysophospholipase | 1 Acyl sn glycero 3 phosphoglycerol n C141 + H2O_H2O -> Glycerophosphoglycerol_C6H14O8P + H_H + tetradecenoate n C141 | cytosol | 3.1.1.5 | (PF07_0005) or (PF07_0040) or (PF10_0379) or (PF14_0017) or (PF14_0737) or (PF14_0738) | -
lysophospholipase | 1 Acyl sn glycero 3 phosphoglycerol n C160 + H2O_H2O -> Glycerophosphoglycerol_C6H14O8P + H_H + Hexadecanoate n C160 | cytosol | 3.1.1.5 | (PF07_0005) or (PF07_0040) or (PF10_0379) or (PF14_0017) or (PF14_0737) or (PF14_0738) | -
lysophospholipase | 1 Acyl sn glycero 3 phosphoglycerol n C161 + H2O_H2O -> Glycerophosphoglycerol_C6H14O8P + H_H + Hexadecenoate n C161 | cytosol | 3.1.1.5 | (PF07_0005) or (PF07_0040) or (PF10_0379) or (PF14_0017) or (PF14_0737) or (PF14_0738) | -
lysophospholipase | 1 Acyl sn glycero 3 phosphoglycerol n C180 + H2O_H2O -> Glycerophosphoglycerol_C6H14O8P + H_H + octadecanoate n C180 | cytosol | 3.1.1.5 | (PF07_0005) or (PF07_0040) or (PF10_0379) or (PF14_0017) or (PF14_0737) or (PF14_0738) | -
lysophospholipase | 1 Acyl sn glycero 3 phosphoglycerol n C181 + H2O_H2O -> Glycerophosphoglycerol_C6H14O8P + H_H + octadecenoate n C181 | cytosol | 3.1.1.5 | (PF07_0005) or (PF07_0040) or (PF10_0379) or (PF14_0017) or (PF14_0737) or (PF14_0738) | -
lysophospholipase | 2 dodecanoyl sn glycerol 3 phosphate + H2O_H2O -> Dodecanoate n C120 + Glycerol 3 phosphate + 2 H_H | cytosol | 3.1.1.5 | (PF07_0005) or (PF07_0040) or (PF10_0379) or (PF14_0017) or (PF14_0737) or (PF14_0738) | -
lysophospholipase | 2 tetradecanoyl sn glycerol 3 phosphate + H2O_H2O -> Glycerol 3 phosphate + 2 H_H + tetradecanoate n C140 | cytosol | 3.1.1.5 | (PF07_0005) or (PF07_0040) or (PF10_0379) or (PF14_0017) or (PF14_0737) or (PF14_0738) | -
lysophospholipase | 2 tetradec 7 enoyl sn glycerol 3 phosphate + H2O_H2O -> Glycerol 3 phosphate + 2 H_H + tetradecenoate n C141 | cytosol | 3.1.1.5 | (PF07_0005) or (PF07_0040) or (PF10_0379) or (PF14_0017) or (PF14_0737) or (PF14_0738) | -
lysophospholipase | 2 hexadecanoyl sn glycerol 3 phosphate + H2O_H2O -> Glycerol 3 phosphate + 2 H_H + Hexadecanoate n C160 | cytosol | 3.1.1.5 | (PF07_0005) or (PF07_0040) or (PF10_0379) or (PF14_0017) or (PF14_0737) or (PF14_0738) | -
lysophospholipase | 2 hexadec 9 enoyl sn glycerol 3 phosphate + H2O_H2O -> Glycerol 3 phosphate + 2 H_H + Hexadecenoate n C161 | cytosol | 3.1.1.5 | (PF07_0005) or (PF07_0040) or (PF10_0379) or (PF14_0017) or (PF14_0737) or (PF14_0738) | -
lysophospholipase | 2 octadecanoyl sn glycerol 3 phosphate + H2O_H2O -> Glycerol 3 phosphate + 2 H_H + octadecanoate n C180 | cytosol | 3.1.1.5 | (PF07_0005) or (PF07_0040) or (PF10_0379) or (PF14_0017) or (PF14_0737) or (PF14_0738) | -
lysophospholipase | 2 octadec 11 enoyl sn glycerol 3 phosphate + H2O_H2O -> Glycerol 3 phosphate + 2 H_H + octadecenoate n C181 | cytosol | 3.1.1.5 | (PF07_0005) or (PF07_0040) or (PF10_0379) or (PF14_0017) or (PF14_0737) or (PF14_0738) | -
lysophospholipase | 2 Acyl sn glycero 3 phosphoethanolamine n C120 + H2O_H2O -> Dodecanoate n C120 + sn Glycero 3 phosphoethanolamine + H_H | cytosol | 3.1.1.5 | (PF07_0005) or (PF07_0040) or (PF10_0379) or (PF14_0017) or (PF14_0737) or (PF14_0738) | -
lysophospholipase | 2 Acyl sn glycero 3 phosphoethanolamine n C140 + H2O_H2O -> sn Glycero 3 phosphoethanolamine + H_H + tetradecanoate n C140 | cytosol | 3.1.1.5 | (PF07_0005) or (PF07_0040) or (PF10_0379) or (PF14_0017) or (PF14_0737) or (PF14_0738) | -
lysophospholipase | 2 Acyl sn glycero 3 phosphoethanolamine n C141 + H2O_H2O -> sn Glycero 3 phosphoethanolamine + H_H + tetradecenoate n C141 | cytosol | 3.1.1.5 | (PF07_0005) or (PF07_0040) or (PF10_0379) or (PF14_0017) or (PF14_0737) or (PF14_0738) | -
lysophospholipase | 2 Acyl sn glycero 3 phosphoethanolamine n C160 + H2O_H2O -> sn Glycero 3 phosphoethanolamine + H_H + Hexadecanoate n C160 | cytosol | 3.1.1.5 | (PF07_0005) or (PF07_0040) or (PF10_0379) or (PF14_0017) or (PF14_0737) or (PF14_0738) | -
lysophospholipase | 2 Acyl sn glycero 3 phosphoethanolamine n C161 + H2O_H2O -> sn Glycero 3 phosphoethanolamine + H_H + Hexadecenoate n C161 | cytosol | 3.1.1.5 | (PF07_0005) or (PF07_0040) or (PF10_0379) or (PF14_0017) or (PF14_0737) or (PF14_0738) | -
lysophospholipase | 2 Acyl sn glycero 3 phosphoethanolamine n C180 + H2O_H2O -> sn Glycero 3 phosphoethanolamine + H_H + octadecanoate n C180 | cytosol | 3.1.1.5 | (PF07_0005) or (PF07_0040) or (PF10_0379) or (PF14_0017) or (PF14_0737) or (PF14_0738) | -
lysophospholipase | 2 Acyl sn glycero 3 phosphoethanolamine n C181 + H2O_H2O -> sn Glycero 3 phosphoethanolamine + H_H + octadecenoate n C181 | cytosol | 3.1.1.5 | (PF07_0005) or (PF07_0040) or (PF10_0379) or (PF14_0017) or (PF14_0737) or (PF14_0738) | -
lysophospholipase | 2 Acyl sn glycero 3 phosphoglycerol n C120 + H2O_H2O -> Dodecanoate n C120 + Glycerophosphoglycerol_C6H14O8P + H_H | cytosol | 3.1.1.5 | (PF07_0005) or (PF07_0040) or (PF10_0379) or (PF14_0017) or (PF14_0737) or (PF14_0738) | -
lysophospholipase | 2 Acyl sn glycero 3 phosphoglycerol n C140 + H2O_H2O -> Glycerophosphoglycerol_C6H14O8P + H_H + tetradecanoate n C140 | cytosol | 3.1.1.5 | (PF07_0005) or (PF07_0040) or (PF10_0379) or (PF14_0017) or (PF14_0737) or (PF14_0738) | -
lysophospholipase | 2 Acyl sn glycero 3 phosphoglycerol n C141 + H2O_H2O -> Glycerophosphoglycerol_C6H14O8P + H_H + tetradecenoate n C141 | cytosol | 3.1.1.5 | (PF07_0005) or (PF07_0040) or (PF10_0379) or (PF14_0017) or (PF14_0737) or (PF14_0738) | -
lysophospholipase | 2 Acyl sn glycero 3 phosphoglycerol n C160 + H2O_H2O -> Glycerophosphoglycerol_C6H14O8P + H_H + Hexadecanoate n C160 | cytosol | 3.1.1.5 | (PF07_0005) or (PF07_0040) or (PF10_0379) or (PF14_0017) or (PF14_0737) or (PF14_0738) | -
lysophospholipase | 2 Acyl sn glycero 3 phosphoglycerol n C161 + H2O_H2O -> Glycerophosphoglycerol_C6H14O8P + H_H + Hexadecenoate n C161 | cytosol | 3.1.1.5 | (PF07_0005) or (PF07_0040) or (PF10_0379) or (PF14_0017) or (PF14_0737) or (PF14_0738) | -
lysophospholipase | 2 Acyl sn glycero 3 phosphoglycerol n C180 + H2O_H2O -> Glycerophosphoglycerol_C6H14O8P + H_H + octadecanoate n C180 | cytosol | 3.1.1.5 | (PF07_0005) or (PF07_0040) or (PF10_0379) or (PF14_0017) or (PF14_0737) or (PF14_0738) | -
lysophospholipase | 2 Acyl sn glycero 3 phosphoglycerol n C181 + H2O_H2O -> Glycerophosphoglycerol_C6H14O8P + H_H + octadecenoate n C181 | cytosol | 3.1.1.5 | (PF07_0005) or (PF07_0040) or (PF10_0379) or (PF14_0017) or (PF14_0737) or (PF14_0738) | -
phospholipase_C | H2O_H2O + phosphatidylinositol -> diacylglycerol + H_H + 1D myo Inositol 1 phosphate | cytosol | 3.1.4.3 | PF10_0132 | -
phospholipase_A2 | H2O_H2O + 1 2 didodecanoyl sn glycerol 3 phosphate -> 1 dodecanoyl sn glycerol 3 phosphate + Dodecanoate n C120 + H_H | cytosol | 3.1.1.4 | PFB0410c | -
phospholipase_A2 | H2O_H2O + 1 2 ditetradecanoyl sn glycerol 3 phosphate -> 1 tetradecanoyl sn glycerol 3 phosphate + H_H + tetradecanoate n C140 | cytosol | 3.1.1.4 | PFB0410c | -
phospholipase_A2 | H2O_H2O + 1 2 ditetradec 7 enoyl sn glycerol 3 phosphate -> 1 tetradec 7 enoyl sn glycerol 3 phosphate + H_H + tetradecenoate n C141 | cytosol | 3.1.1.4 | PFB0410c | -
phospholipase_A2 | H2O_H2O + 1 2 dihexadecanoyl sn glycerol 3 phosphate -> 1 hexadecanoyl sn glycerol 3 phosphate + H_H + Hexadecanoate n C160 | cytosol | 3.1.1.4 | PFB0410c | -
phospholipase_A2 | H2O_H2O + 1 2 dihexadec 9 enoyl sn glycerol 3 phosphate -> 1 hexadec 9 enoyl sn glycerol 3 phosphate + H_H + Hexadecenoate n C161 | cytosol | 3.1.1.4 | PFB0410c | -
phospholipase_A2 | H2O_H2O + 1 2 dioctadecanoyl sn glycerol 3 phosphate -> 1 octadecanoyl sn glycerol 3 phosphate + H_H + octadecanoate n C180 | cytosol | 3.1.1.4 | PFB0410c | -
phospholipase_A2 | H2O_H2O + 1 2 dioctadec 11 enoyl sn glycerol 3 phosphate -> 1 octadec 11 enoyl sn glycerol 3 phosphate + H_H + octadecenoate n C181 | cytosol | 3.1.1.4 | PFB0410c | -
phospholipase_A2 | H2O_H2O + phosphatidylethanolamine didodecanoyl n C120 -> 1 Acyl sn glycero 3 phosphoethanolamine n C120 + Dodecanoate n C120 + H_H | cytosol | 3.1.1.4 | PFB0410c | -
phospholipase_A2 | H2O_H2O + phosphatidylethanolamine ditetradecanoyl n C140 -> 1 Acyl sn glycero 3 phosphoethanolamine n C140 + H_H + tetradecanoate n C140 | cytosol | 3.1.1.4 | PFB0410c | -
phospholipase_A2 | H2O_H2O + phosphatidylethanolamine ditetradec 7 enoyl n C141 -> 1 Acyl sn glycero 3 phosphoethanolamine n C141 + H_H + tetradecenoate n C141 | cytosol | 3.1.1.4 | PFB0410c | -
phosphatidate_phosphatase | H2O_H2O + 1 2 didodecanoyl sn glycerol 3 phosphate -> 1 2 Diacyl sn glycerol didodecanoyl n C120 + Phosphate_HO4P | cytosol | 3.1.3.4 | PFC0995c | -
phosphatidate_phosphatase | H2O_H2O + 1 2 didodecanoyl sn glycerol 3 phosphate -> 1 2 Diacyl sn glycerol didodecanoyl n C120 + Phosphate_HO4P | cytosol | 3.1.3.4 | PFC0995c | -
diacylglycerol_kinase | 1 2 Diacyl sn glycerol ditetradecanoyl n C140 + ATP_C10H12N5O13P3 -> ADP_C10H12N5O10P2 + H_H + 1 2 ditetradecanoyl sn glycerol 3 phosphate | cytosol | 2.7.1.107 | (PF14_0681) or (PFI1485c) | -
phosphatidate_phosphatase | H2O_H2O + 1 2 ditetradecanoyl sn glycerol 3 phosphate -> 1 2 Diacyl sn glycerol ditetradecanoyl n C140 + Phosphate_HO4P | cytosol | 3.1.3.4 | PFC0995c | -
phosphatidate_phosphatase | H2O_H2O + 1 2 ditetradecanoyl sn glycerol 3 phosphate -> 1 2 Diacyl sn glycerol ditetradecanoyl n C140 + Phosphate_HO4P | cytosol | 3.1.3.4 | PFC0995c | -
diacylglycerol_kinase | 1 2 Diacyl sn glycerol ditetradec 7 enoyl n C141 + ATP_C10H12N5O13P3 -> ADP_C10H12N5O10P2 + H_H + 1 2 ditetradec 7 enoyl sn glycerol 3 phosphate | cytosol | 2.7.1.107 | (PF14_0681) or (PFI1485c) | -
phosphatidate_phosphatase | H2O_H2O + 1 2 ditetradec 7 enoyl sn glycerol 3 phosphate -> 1 2 Diacyl sn glycerol ditetradec 7 enoyl n C141 + Phosphate_HO4P | cytosol | 3.1.3.4 | PFC0995c | -
phosphatidate_phosphatase | H2O_H2O + 1 2 ditetradec 7 enoyl sn glycerol 3 phosphate -> 1 2 Diacyl sn glycerol ditetradec 7 enoyl n C141 + Phosphate_HO4P | cytosol | 3.1.3.4 | PFC0995c | -
diacylglycerol_kinase | 1 2 Diacyl sn glycerol dihexadecanoyl n C160 + ATP_C10H12N5O13P3 -> ADP_C10H12N5O10P2 + H_H + 1 2 dihexadecanoyl sn glycerol 3 phosphate | cytosol | 2.7.1.107 | (PF14_0681) or (PFI1485c) | -
phosphatidate_phosphatase | H2O_H2O + 1 2 dihexadecanoyl sn glycerol 3 phosphate -> 1 2 Diacyl sn glycerol dihexadecanoyl n C160 + Phosphate_HO4P | cytosol | 3.1.3.4 | PFC0995c | -
phosphatidate_phosphatase | H2O_H2O + 1 2 dihexadecanoyl sn glycerol 3 phosphate -> 1 2 Diacyl sn glycerol dihexadecanoyl n C160 + Phosphate_HO4P | cytosol | 3.1.3.4 | PFC0995c | -
diacylglycerol_kinase | 1 2 Diacyl sn glycerol dihexadec 9 enoyl n C161 + ATP_C10H12N5O13P3 -> ADP_C10H12N5O10P2 + H_H + 1 2 dihexadec 9 enoyl sn glycerol 3 phosphate | cytosol | 2.7.1.107 | (PF14_0681) or (PFI1485c) | -
phosphatidate_phosphatase | H2O_H2O + 1 2 dihexadec 9 enoyl sn glycerol 3 phosphate -> 1 2 Diacyl sn glycerol dihexadec 9 enoyl n C161 + Phosphate_HO4P | cytosol | 3.1.3.4 | PFC0995c | -
phosphatidate_phosphatase | H2O_H2O + 1 2 dihexadec 9 enoyl sn glycerol 3 phosphate -> 1 2 Diacyl sn glycerol dihexadec 9 enoyl n C161 + Phosphate_HO4P | cytosol | 3.1.3.4 | PFC0995c | -
diacylglycerol_kinase | 1 2 Diacyl sn glycerol dioctadecanoyl n C180 + ATP_C10H12N5O13P3 -> ADP_C10H12N5O10P2 + H_H + 1 2 dioctadecanoyl sn glycerol 3 phosphate | cytosol | 2.7.1.107 | (PF14_0681) or (PFI1485c) | -
phosphatidate_phosphatase | H2O_H2O + 1 2 dioctadecanoyl sn glycerol 3 phosphate -> 1 2 Diacyl sn glycerol dioctadecanoyl n C180 + Phosphate_HO4P | cytosol | 3.1.3.4 | PFC0995c | -
phosphatidate_phosphatase | H2O_H2O + 1 2 dioctadecanoyl sn glycerol 3 phosphate -> 1 2 Diacyl sn glycerol dioctadecanoyl n C180 + Phosphate_HO4P | cytosol | 3.1.3.4 | PFC0995c | -
diacylglycerol_kinase | 1 2 Diacyl sn glycerol dioctadec 11 enoyl n C181 + ATP_C10H12N5O13P3 -> ADP_C10H12N5O10P2 + H_H + 1 2 dioctadec 11 enoyl sn glycerol 3 phosphate | cytosol | 2.7.1.107 | (PF14_0681) or (PFI1485c) | -
phosphatidate_phosphatase | H2O_H2O + 1 2 dioctadec 11 enoyl sn glycerol 3 phosphate -> 1 2 Diacyl sn glycerol dioctadec 11 enoyl n C181 + Phosphate_HO4P | cytosol | 3.1.3.4 | PFC0995c | -
phosphatidate_phosphatase | H2O_H2O + 1 2 dioctadec 11 enoyl sn glycerol 3 phosphate -> 1 2 Diacyl sn glycerol dioctadec 11 enoyl n C181 + Phosphate_HO4P | cytosol | 3.1.3.4 | PFC0995c | -
phospholipase_A2 | H2O_H2O + phosphatidylethanolamine dihexadecanoyl n C160 -> 1 Acyl sn glycero 3 phosphoethanolamine n C160 + H_H + Hexadecanoate n C160 | cytosol | 3.1.1.4 | PFB0410c | -
phospholipase_A2 | H2O_H2O + phosphatidylethanolamine dihexadec 9enoyl n C161 -> 1 Acyl sn glycero 3 phosphoethanolamine n C161 + H_H + Hexadecenoate n C161 | cytosol | 3.1.1.4 | PFB0410c | -
phospholipase_A2 | H2O_H2O + phosphatidylethanolamine dioctadecanoyl n C180 -> 1 Acyl sn glycero 3 phosphoethanolamine n C180 + H_H + octadecanoate n C180 | cytosol | 3.1.1.4 | PFB0410c | -
phospholipase_A2 | H2O_H2O + phosphatidylethanolamine dioctadec 11 enoyl n C181 -> 1 Acyl sn glycero 3 phosphoethanolamine n C181 + H_H + octadecenoate n C181 | cytosol | 3.1.1.4 | PFB0410c | -
phospholipase_A2 | H2O_H2O + Phosphatidylglycerol didodecanoyl n C120 -> 1 Acyl sn glycero 3 phosphoglycerol n C120 + Dodecanoate n C120 + H_H | cytosol | 3.1.1.4 | PFB0410c | -
phospholipase_A2 | H2O_H2O + Phosphatidylglycerol ditetradecanoyl n C140 -> 1 Acyl sn glycero 3 phosphoglycerol n C140 + H_H + tetradecanoate n C140 | cytosol | 3.1.1.4 | PFB0410c | -
phospholipase_A2 | H2O_H2O + Phosphatidylglycerol ditetradec 7 enoyl n C141 -> 1 Acyl sn glycero 3 phosphoglycerol n C141 + H_H + tetradecenoate n C141 | cytosol | 3.1.1.4 | PFB0410c | -
phospholipase_A2 | H2O_H2O + Phosphatidylglycerol dihexadecanoyl n C160 -> 1 Acyl sn glycero 3 phosphoglycerol n C160 + H_H + Hexadecanoate n C160 | cytosol | 3.1.1.4 | PFB0410c | -
phospholipase_A2 | H2O_H2O + Phosphatidylglycerol dihexadec 9 enoyl n C161 -> 1 Acyl sn glycero 3 phosphoglycerol n C161 + H_H + Hexadecenoate n C161 | cytosol | 3.1.1.4 | PFB0410c | -
phospholipase_A2 | H2O_H2O + Phosphatidylglycerol dioctadecanoyl n C180 -> 1 Acyl sn glycero 3 phosphoglycerol n C180 + H_H + octadecanoate n C180 | cytosol | 3.1.1.4 | PFB0410c | -
phospholipase_A2 | H2O_H2O + Phosphatidylglycerol dioctadec 11 enoyl n C181 -> 1 Acyl sn glycero 3 phosphoglycerol n C181 + H_H + octadecenoate n C181 | cytosol | 3.1.1.4 | PFB0410c | -

Subsystem: Lipids UtilizationPhospholipids